A human signalling or metabolic network element (an asterisk marks a variant)

Definition:
NTN1 -> GSK3B,CDK5 -> MAP1B == (TUBA+TUBB)

Steps:
(1) NTN1 activates GSK3B,CDK5.
(2) GSK3B,CDK5 activates MAP1B.
(3) MAP1B forms a complex with (TUBA+TUBB) ((TUBA1A, TUBA1B, TUBA1C, TUBA3C, TUBA3D, TUBA3E, TUBA4A, TUBA8)+(TUBB, TUBB1, TUBB2A, TUBB2B, TUBB3, TUBB4A, TUBB4B, TUBB6, TUBB8)).

Genes:
* NTN1; netrin 1 (GeneID 9423)
* GSK3B; glycogen synthase kinase 3 beta (GeneID 2932)
* CDK5; cyclin dependent kinase 5 (GeneID 1020)
* MAP1B; microtubule associated protein 1B (GeneID 4131)
* TUBA1A; tubulin alpha 1a (GeneID 7846)
* TUBA1B; tubulin alpha 1b (GeneID 10376)
* TUBA1C; tubulin alpha 1c (GeneID 84790)
* TUBA3C; tubulin alpha 3c (GeneID 7278)
* TUBA3D; tubulin alpha 3d (GeneID 113457)
* TUBA3E; tubulin alpha 3e (GeneID 112714)
* TUBA4A; tubulin alpha 4a (GeneID 7277)
* TUBA8; tubulin alpha 8 (GeneID 51807)
* TUBB; tubulin beta class I (GeneID 203068)
* TUBB1; tubulin beta 1 class VI (GeneID 81027)
* TUBB2A; tubulin beta 2A class IIa (GeneID 7280)
* TUBB2B; tubulin beta 2B class IIb (GeneID 347733)
* TUBB3; tubulin beta 3 class III (GeneID 10381)
* TUBB4A; tubulin beta 4A class IVa (GeneID 10382)
* TUBB4B; tubulin beta 4B class IVb (GeneID 10383)
* TUBB6; tubulin beta 6 class V (GeneID 84617)
* TUBB8; tubulin beta 8 class VIII (GeneID 347688)

The network described above: NTN1-MAP1B axon guidance signaling
KEGG network element N01832, Homo sapiens
Type: Reference

Network maps:
* Cytoskeleton in neurons (nt06541)

References:
* Sanchez-Huertas C and Herrera E. With the Permission of Microtubules: An Updated Overview on Microtubule Function During Axon Pathfinding. Front Mol Neurosci 14:759404 (2021) doi:10.3389/fnmol.2021.759404
* Gu X et al. Advances in Understanding the Molecular Mechanisms of Neuronal Polarity. Mol Neurobiol 60:2851-2870 (2023) doi:10.1007/s12035-023-03242-w
* Del Rio JA et al. MAP1B is required for Netrin 1 signaling in neuronal migration and axonal guidance. Curr Biol 14:840-50 (2004) doi:10.1016/j.cub.2004.04.046
* Lai Wing Sun K et al. Netrins: versatile extracellular cues with diverse functions. Development 138:2153-69 (2011) doi:10.1242/dev.044529
